TRAF2
Type: protein
Organism: Homo sapiens
Identifier: Q12933
Protein name: TNF receptor-associated factor 2

Curated causal relations that act on it:
- TNFRSF1A (Tumor necrosis factor receptor superfamily member 1A) up-regulates TRAF2.
  Evidence (PMID 10795740; Homo sapiens): We found that TNF-R1-mediated IKK activation requires both RIP and TRAF2 proteins. Although TRAF2 or RIP can be independently recruited to the TNF-R1 complex, neither one of them alone is capable of transducing the TNF signal that leads to IKK activation
- CD40 (Tumor necrosis factor receptor superfamily member 5) up-regulates the activity of TRAF2 by binding.
  Evidence (PMID 18635759; Homo sapiens, B-lymphocyte): Cd40, a tumor necrosis factor receptor (tnfr) family member, forms a complex containing adaptor molecules traf2 and traf3.
- ERN1 (Serine/threonine-protein kinase/endoribonuclease IRE1) up-regulates the activity of TRAF2 by binding.
  Evidence (PMID 18519638; Mus musculus; P00441:p.Gly94Ala (mutation causing interaction); P00441:p.Gly86Arg (mutation causing interaction); P00441:p.Ala5Val (mutation causing interaction)): Activated IRE1 has been demonstrated to recruit TRAF2 and ASK1 on the ER membrane and thus to activate ASK1 ASK1 was found to associate with IRE1 only in the presence of TRAF2 and SOD1mut (Fig. 4B), suggesting that SOD1mut induces formation of an IRE1–TRAF2–ASK1 complex on the ER membrane and thus activates ASK1 by triggering ER stress-induced IRE1 activation.
- LTBR (Tumor necrosis factor receptor superfamily member 3) up-regulates the activity of TRAF2 by binding.
  Evidence (PMID 12571250; Homo sapiens, HEK-293 cell): Endogenous association of traf2, traf3, ciap1, and smac with lymphotoxin beta receptor reveals a novel mechanism of apoptosis.
- TNFRSF1B (Tumor necrosis factor receptor superfamily member 1B) up-regulates the activity of TRAF2 by binding.
  Evidence (PMID 8069916; Homo sapiens): Our analysis indicates that traf1 and traf2 are associated with the cytoplasmic domain of tnf-r2 in a heterodimeric complex in which traf2 contacts the receptor directly.
- TRADD (Tumor necrosis factor receptor type 1-associated DEATH domain protein) up-regulates the activity of TRAF2 by binding.
  Evidence (PMID 27383048; Homo sapiens, HEK-293 cell): Upon stimulation with TNFα, TNFR1 recruits TRADD, which provides a scaffold for the assembly of complex I at the plasma membrane by binding with RIP1, TRAF2 and cIAP.
  Evidence (PMID 14585074; Mus musculus): Tradd mediates recruitment of the traf2 adaptor protein
  Evidence (PMID 18621737; Mus musculus, fibrosarcoma cell): The high affinity of the tradd-traf2 interaction is required for efficient suppression of apoptosis upon stimulation of the tumor necrosis factor receptor1 (tnfr1), tnf-receptor-associated death domain (tradd) provides a scaffold for the assembly of complex i at the plasma membrane by binding receptor interacting protein 1 (rip1), tnfreceptor- associated factor 2 ,traf2 these results provide evidence that tradd can serve as an adaptor protein and recruit traf1, traf2, or both to tnfrsf1a. The demonstration that tradd interacts with traf2 and fadd, and can recruit both to tnfrsf1a, suggested that traf2 and fadd may be involved in tnfrsf1a tradd-mediated signaling. That these interactions define two distinct signaling pathways emanating from tradd (figure 9) is supported by the ability of traf2 and fadd to activate nf-kb and induce apoptosis, respectively.
- TRAF1 (TNF receptor-associated factor 1) up-regulates TRAF2 by binding.
  Evidence (PMID 8069916; Homo sapiens): Traf1 and traf2 can form homo- and heterotypic dimers.
- IKBKE (Inhibitor of nuclear factor kappa-B kinase subunit epsilon) up-regulates the activity of TRAF2 by phosphorylation at Ser11 (ASVTPPGsLELLQPG).
  Evidence (PMID 24362534; Homo sapiens): IKKepsilon phosphorylates TRAF2 at Ser11 to activate NF-kappaB and promote malignant transformation.
- RELA (Transcription factor p65) increases the expression of TRAF2 by transcriptional regulation (indirect).
  Evidence (PMID 9733516; Homo sapiens): Thus, our data indicate that nf-kb controls the expression of traf1 and traf2 and c-iap1 and c-iap2
- UBE2N (Ubiquitin-conjugating enzyme E2 N) up-regulates the activity of TRAF2 by ubiquitination.
  Evidence (PMID 14713952; Homo sapiens, lymphoma cell): Intact ring and zinc finger domains are required for tnfalfa-induced traf2 ubiquitination, which is also dependent on ubc13. Traf2 ubiquitination coincides with its translocation to the insoluble cellular fraction, resulting in selective activation of jnk. Ubc13 expression by rnai resulted in tnfalfa-induced traf2 translocation and impaired activation of jnk but not of ikk or p38.
- Ub:E2 (complex: E2 conjugating enzyme, Ubiquitin) up-regulates the activity of TRAF2 by ubiquitination.
  Evidence (PMID 34199813; Homo sapiens): The ubiquitination process is mediated sequentially by three classes of enzymes consisting of a Ub-activating enzyme E1, a Ub-conjugating enzyme E2, and a Ub ligase E3. Ub is first activated by E1 in an adenosine 5′-triphosphate (ATP)-dependent manner t
- TANK (TRAF family member-associated NF-kappa-B activator) down-regulates the activity of TRAF2 by binding.
  Evidence (PMID 10759890; Chlorocebus aethiops, COS-7 cell): IKK-i phosphorylates I-TRAF. In vitro kinase assays demonstrate that IKK‐i phosphorylates I‐TRAF in the middle portion that associates with TRAF2. Interestingly, TRAF2 is freed from the I‐TRAF/TRAF2 complex after I‐TRAF phosphorylation. TRAF2 isdistributed throughout the cytoplasm, in the formof inactive an I-TRAF/TRAF2 complex
- PPP2CA (Serine/threonine-protein phosphatase 2A catalytic subunit alpha isoform) down-regulates the activity of TRAF2 by dephosphorylation at Thr117 (DGCTWKGtLKEYESC).
  Evidence (PMID 17188031; Mus musculus): We show that the Thr117 residue in TRAF2 is phosphorylated following TNFalpha stimulation. This phosphorylation process is modulated by PP2A and is required for TRAF2 functional activity.
- PPP2CB (Serine/threonine-protein phosphatase 2A catalytic subunit beta isoform) down-regulates the activity of TRAF2 by dephosphorylation at Thr117 (DGCTWKGtLKEYESC).
  Evidence (PMID 17188031; Mus musculus): We show that the Thr117 residue in TRAF2 is phosphorylated following TNFalpha stimulation. This phosphorylation process is modulated by PP2A and is required for TRAF2 functional activity.
- CYLD (Ubiquitin carboxyl-terminal hydrolase CYLD) down-regulates the activity of TRAF2 by deubiquitination.
  Evidence (PMID 12917691; Homo sapiens): Cyld also interacts directly with tumour-necrosis factor receptor (tnfr)-associated factor 2 (traf2), an adaptor molecule involved in by members of the family of tnf/nerve growth factor receptors. (articolo-abstract)
- MAP4K4 (Mitogen-activated protein kinase kinase kinase kinase 4) down-regulates the quantity of TRAF2 by phosphorylation at Ser35 (LEAKYLCsACRNVLR).
  Evidence (PMID 25098764; Homo sapiens): A key finding of our study is that HGK induces lysosomal degradation of TRAF2 by directly phosphorylating TRAF2 Ser35. Conversely, TRAF2 levels were decreased by ectopically expressed HGK in an overexpression system (XREF_FIG).
- BIRC2 (Baculoviral IAP repeat-containing protein 2) destabilizes TRAF2 by ubiquitination.
  Evidence (PMID 20651737; Homo sapiens): Engagement of cd40 with its ligand cd40l results in the recruitment of the TRAF3/TRAF2/cIAP Complex to the receptor. At the receptor, traf3 undergoes ciap-dependent k48-linked polyubiquitylation (ub) that targets it for proteasomal degradation. In the absence of traf3, nik protein levels accumulate as it can no longer be recruited to the TRAF2/cIAP Complex.
  Evidence (PMID 18997794; Homo sapiens, HEK-293 cell): Traf3-binding receptors stabilize nik by activating ciap-dependent degradation of traf2 and traf3.
- BIRC3 (Baculoviral IAP repeat-containing protein 3) destabilizes TRAF2 by ubiquitination.
  Evidence (PMID 18997794; Homo sapiens): Traf3-binding receptors stabilize nik by activating ciap-dependent degradation of traf2 and traf3.
- PRKCZ (Protein kinase C zeta type) acts, with unknown effect, on TRAF2 by phosphorylation at Ser55 (QCGHRYCsFCLASIL).
  Evidence (PMID 19336568; Homo sapiens, lymphoma cell): Here, we report that protein kinase czeta phosphorylates traf2 at ser(55), within the ring domain of the protein, after tnfalpha stimulation